Ortholog: Straboviridae ATP-dependent DNA helicase
KEGG ortholog K21499
Symbol: dda
EC: 5.6.2.3

Functional classification
- KEGG Orthology (KO) > Brite Hierarchies > Viral protein families > Viral proteins
- Enzymes > 5. Isomerases > 5.6  Isomerases altering macromolecular conformation > 5.6.2  Enzymes altering nucleic acid conformation > 5.6.2.3  DNA 5'-3' helicase
- Viral proteins > dsDNA viruses (phages) > Escherichia phage

References
- Nanduri B et al. Pre-steady-state DNA unwinding by bacteriophage T4 Dda helicase reveals a monomeric molecular motor. Proc Natl Acad Sci U S A 99:14722-7 (2002) PMID:12411580
